2-Hydroxyestrone (cpd03143) in ModelSEED biochemistry

formula C18H22O3, charge 0, mass 286.0; SMILES C[C@]12CC[C@@H]3c4cc(O)c(O)cc4CC[C@H]3[C@@H]1CCC2=O; InChIKey SWINWPBPEKHUOD-JPVZDGGYSA-N

Synonyms: 2,3-dihydroxyestra-1,3,5(10)-trien-17-one

KEGG C05298; ChEBI 1156

Formed in:
- NADH + O2 + H+ + Estrone => H2O + NAD + 2-Hydroxyestrone (rxn01694, EC 1.14.14.1)
- NADPH + O2 + H+ + Estrone => H2O + NADP + 2-Hydroxyestrone (rxn01695, EC 1.14.14.1)
- O2 + Estrone + reduced [NADPH--hemoprotein reductase] <=> H2O + H+ + 2-Hydroxyestrone + oxidized [NADPH--hemoprotein reductase] (rxn52420)
Consumed in:
- S-Adenosyl-L-methionine + 2-Hydroxyestrone <=> S-Adenosyl-homocysteine + H+ + 2-Methoxyestrone (rxn03258, EC 2.1.1.6)
- UDPglucuronate + 2-Hydroxyestrone <=> UDP + H+ + 2-hydroxyestrone 3-O-(beta-D-glucuronate) (rxn53409)
- S-Adenosyl-L-methionine + 2-Hydroxyestrone <=> S-Adenosyl-homocysteine + H+ + 2-methoxyestrone (rxn53420)
- S-Adenosyl-L-methionine + 2-Hydroxyestrone <=> S-Adenosyl-homocysteine + H+ + 2-hydroxy-3-methoxy-estrone (rxn53422)